Pathway: L-proline biosynthesis
Organism: Phenylobacterium zucineum (strain HLK1)

Class: Amino-acid biosynthesis

Sub-pathway: L-glutamate 5-semialdehyde from L-glutamate
Step 1 of 2: Glutamate 5-kinase, gene proB (PHZ_c0253), UniProt B4RD63, EC 2.7.2.11
  L-glutamate + ATP = L-glutamyl 5-phosphate + ADP [RHEA:14877]
  Location: Cytoplasm
  Evidence for the pathway: by sequence model
